EC 2.7.1.6: galactokinase (BRENDA) (part 1 of 4)
Reaction: ATP + alpha-D-galactose = ADP + alpha-D-galactose 1-phosphate
Class: Transferases > Transferring phosphorus-containing groups > Phosphotransferases with an alcohol group as acceptor
Synonyms: atgalk, ATP:D-galactose-1-phosphotransferase, BiGalK, GAL1, Gal1p, galactokinase, galactose kinase, GALK, GALK1, GalKSpe4, kinase (phosphorylating), galacto-, kinase, galacto- (phosphorylating)
KEGG pathways: Amino sugar and nucleotide sugar metabolism; Galactose metabolism
MetaCyc pathways: D-galactose degradation I (Leloir pathway); D-galactose detoxification; UDP-alpha-D-galacturonate biosynthesis II (from D-galacturonate); stachyose degradation
BRENDA pathways: degradation of hexoses

Protein in Homo sapiens: studied in [Blume 1975, Blume 1971, Stambolian 1985, Srivastava 1972, Okano 2001, Timson 2003a, Park 2009, Liu 2015]; Japanese patients with GALK deficiency, Caucasian patients with GALK deficiency and Japanese wild-type controls [Asada 1999]; expression in Escherichia coli [Timson 2003b]; patients with type II galactosemia [Thoden 2005a]; recombinant [Wierenga 2008]; GALK1 (P51570) [Park 2007, McAuley 2017, McAuley 2018a, McAuley 2018b, P 2018, Hu 2019]
Reaction and mechanism in Homo sapiens: ATP + alpha-D-galactose = ADP + alpha-D-galactose 1-phosphate (the most likely kinetic mechanism is an ordered ternary complex in which ATP is the first substrate to bind) [Timson 2003a]
Natural substrates and products in Homo sapiens: ATP + galactose -> ADP + alpha-D-galactose 1-phosphate (the enzyme catalyzes the first step in the conversion of galactose to glucose. Galactokinase deficiency is characterized by galactosemia, galactosuria and cataract formation in early childhood) [Blume 1975]; ATP + galactose -> ADP + alpha-D-galactose 1-phosphate (galactokinase deficiency is an autosomal recessive disorder, which causes cataract formation in children not maintained on a lactose-free diet) [Asada 1999]; ATP + galactose -> ADP + alpha-D-galactose 1-phosphate (galaktokinase deficiency is an autosomal recessive disorder characterized by hypergalactosemia and cataract formation) [Okano 2001]; ATP + galactose -> ADP + alpha-D-galactose 1-phosphate (lack of fully functional galactokinase is one cause of the inherited disease galactosemia, the main clinical manifestation of which is the early onset of cataracts) [Timson 2003a]; ATP + alpha-D-galactose -> ADP + alpha-D-galactose 1-phosphate (the enzyme catalyses the first committed step in the Leloir pathway) [McAuley 2017]; ATP + alpha-D-galactose -> ADP + alpha-D-galactose 1-phosphate [McAuley 2018a, McAuley 2018b, Hu 2019]
Substrates and products in Homo sapiens: ATP + D-galactose => ADP + alpha-D-galactose 1-phosphate (unidirectional towards galactose phosphorylation) [Blume 1975]; ATP + D-galactose -> ADP + alpha-D-galactose 1-phosphate [Blume 1971, Stambolian 1985, Srivastava 1972, Asada 1999, Okano 2001, Timson 2003a, Timson 2003b]; ATP + 2-deoxy-D-galactose -> ADP + 2-deoxy-alpha-D-galactose 1-phosphate [Timson 2003b, McAuley 2018a]; no substrate: N-acetyl-D-galactosamine, L-arabinose, D-fucose, D-glucose [Timson 2003b]; ATP + alpha-D-galactose -> ADP + alpha-D-galactose 1-phosphate [Wierenga 2008, P 2018]; ATP + alpha-D-galactose -> ADP + alpha-D-galactose 1-phosphate (negative charge at residue 174 is essential for catalysis) [McAuley 2017]; ATP + D-galactosamine -> ADP + D-galactosamine 1-phosphate [McAuley 2018a]; ATP + D-talose -> ADP + alpha-D-talose 1-phosphate [McAuley 2018a, McAuley 2018b]; ATP + 2-deoxy-D-galactose -> ADP + 2-deoxy-D-galactose 1-phosphate [McAuley 2018b]; ATP + D-galactosamine -> ADP + alpha-D-galactosamine 1-phosphate [McAuley 2018b]
Metals and ions in Homo sapiens: Ca2+ (absolute requirement for a divalent cation, Ca2+ can be partially replaced by Co2+) [Srivastava 1972]; Co2+ (absolute requirement for a divalent cation, Mg2+ can be partially replaced by Co2+) [Srivastava 1972]; Mg2+ (absolute requirement for a divalent cation, maximally active in presence of 5 mM Mg2+) [Srivastava 1972]; Mn2+ (absolute requirement for a divalent cation, Mg2+ can be partially replaced by Co2+) [Srivastava 1972]
Inhibitors (-) in Homo sapiens: alpha-D-galactose 1-phosphate (noncompetitive with respect to galactose) [Srivastava 1972]; D-galactose 1-phosphate [Srivastava 1972]; Hg2+ [Srivastava 1972]; NEM (1.0 mM, 41% inhibition) [Srivastava 1972]; PCMB (1.0 mM, complete inhibition) [Srivastava 1972]; Zn2+ [Srivastava 1972]; alpha-D-galactose 1-phosphate (uncompetitive inhibitor with respect to galactose, mixed inhibitor with respect to ATP) [Timson 2003a]; not inhibitory: N-acetyl-D-galactosamine, L-arabinose, D-fucose, D-glucose [Timson 2003b]; 2-(1,3-benzoxazol-2-ylamino)-4-(4-chloro-1H-pyrazol-3-yl)-4,6,7,8-tetrahydroquinazolin-5(1H)-one (inhibitory to isoform Galk1, no inhibition of isoform Galk2 up to 40 microM. Uncompetitive with respect to galactose, compound directly competes with ATP at the binding site, and galactose may be required to bind first. Compound is able to lower galactose 1-phosphate levels in primary fibroblasts of patients suffering Classic Galactosemia without significant effect on viability of cells) [Liu 2015]; discovery of novel inhibitors of human galactokinase by high-throughput structure-based virtual screening [Hu 2019]
Ki in Homo sapiens: 2 mM for D-galactose 1-phosphate (37°C) [Srivastava 1972]; 28 mM for alpha-D-galactose 1-phosphate (pH 8, 37°C, uncompetitive inhibition constant with respect to galactose) [Timson 2003a]; 39 mM for alpha-D-galactose 1-phosphate (pH 8, 37°C, uncompetitive inhibition constant with respect to ATP) [Timson 2003a]; 90 mM for alpha-D-galactose 1-phosphate (pH 8, 37°C, competitive inhibition constant with respect to ATP) [Timson 2003a]
IC50 in Homo sapiens: 0.0047 mM for 2-(1,3-benzoxazol-2-ylamino)-4-(4-chloro-1H-pyrazol-3-yl)-4,6,7,8-tetrahydroquinazolin-5(1H)-one (isoform Galk1, pH not specified in the publication, temperature not specified in the publication) [Liu 2015]
KM in Homo sapiens: 0.236 mM for D-galactose [Blume 1975]; 0.342 mM for ATP [Blume 1975]; 0.1-0.15 mM for D-galactose [Blume 1971]; 0.2-0.5 mM for ATP [Blume 1971]; 0.1 mM for ATP (37°C) [Srivastava 1972]; 0.25 mM for D-galactose (37°C) [Srivastava 1972]; 0.106 mM for D-galactose [Okano 2001]; 0.117 mM for D-galactose (mutant enzyme A198V) [Okano 2001]; 0.309 mM for ATP [Okano 2001]; 0.33 mM for ATP (mutant enzyme A198V) [Okano 2001]; 0.005 mM for ATP (pH 8, 37°C, mutant enzyme G346S) [Timson 2003a]; 0.026 mM for ATP (pH 8, 37°C, mutant enzyme A198V) [Timson 2003a]; 0.034 mM for ATP (pH 8, 37°C, wild-type enzyme) [Timson 2003a]; 0.039 mM for ATP (pH 8, 37°C, mutant enzyme G349S) [Timson 2003a]; 0.089 mM for ATP (pH 8, 37°C, mutant enzyme G347S) [Timson 2003a]; 0.11 mM for ATP (pH 8, 37°C, mutant enzyme R68C) [Timson 2003a]; 0.13 mM for ATP (pH 8, 37°C, mutant enzyme H44Y) [Timson 2003a]; 0.43 mM for D-galactose (pH 8, 37°C, mutant enzyme R68C) [Timson 2003a]; 0.66 mM for D-galactose (pH 8, 37°C, mutant enzyme A198V) [Timson 2003a]; 0.97 mM for D-galactose (pH 8, 37°C, wild-type enzyme) [Timson 2003a]; 1.1 mM for D-galactose (pH 8, 37°C, mutant enzyme G346S) [Timson 2003a]; 1.7 mM for D-galactose (pH 8, 37°C, mutant enzyme G349S) [Timson 2003a]; 7.7 mM for D-galactose (pH 8, 37°C, mutant enzyme H44Y) [Timson 2003a]; 13 mM for D-galactose (pH 8, 37°C, mutant enzyme G347S) [Timson 2003a]; 0.0039 mM for ATP (mutant E43G, pH 8.0, 37°C) [Timson 2003b]; 0.034 mM for ATP (wild-type, pH 8.0, 37°C) [Timson 2003b]; 0.035 mM for ATP (mutant E43A, pH 8.0, 37°C) [Timson 2003b]; 0.14 mM for D-galactose (mutant E43G, pH 8.0, 37°C) [Timson 2003b]; 0.97 mM for D-galactose (wild-type, pH 8.0, 37°C) [Timson 2003b]; 1.9 mM for D-galactose (mutant E43A, pH 8.0, 37°C) [Timson 2003b]; 0.0039 mM for ATP (mutant enzyme E174D, pH 7.5, 37°C) [McAuley 2017]; 0.004 mM for ATP (wild-type enzyme, pH 7.5, 37°C) [McAuley 2017]; 0.0094 mM for ATP (mutant enzyme R228M, pH 7.5, 37°C) [McAuley 2017]; 0.0149 mM for ATP (mutant enzyme R228K, pH 7.5, 37°C) [McAuley 2017]; 0.083 mM for ATP (mutant enzyme R105M, pH 7.5, 37°C) [McAuley 2017]; 0.22 mM for alpha-D-galactose (mutant enzyme E174D, pH 7.5, 37°C) [McAuley 2017]; 0.26 mM for alpha-D-galactose (mutant enzyme R105M, pH 7.5, 37°C) [McAuley 2017]; 0.31 mM for alpha-D-galactose (mutant enzyme R228K, pH 7.5, 37°C) [McAuley 2017]; 0.33 mM for alpha-D-galactose (wild-type enzyme, pH 7.5, 37°C) [McAuley 2017]; 0.67 mM for alpha-D-galactose (mutant enzyme R228M, pH 7.5, 37°C) [McAuley 2017]
KM in Homo sapiens: 0.0024 mM for ATP (pH 7.5, 37°C, mutant enzyme L231S) [McAuley 2018a]; 0.0039 mM for ATP (pH 7.5, 37°C, wild-type enzyme) [McAuley 2018a]; 0.0066 mM for ATP (pH 7.5, 37°C, mutant enzyme E244S) [McAuley 2018a]; 0.0077 mM for ATP (pH 7.5, 37°C, mutant enzyme E245S) [McAuley 2018a]; 0.0094 mM for ATP (pH 7.5, 37°C, mutant enzyme Q242S) [McAuley 2018a]; 0.0128 mM for ATP (pH 7.5, 37°C, mutant enzyme Q242S) [McAuley 2018a]; 0.0132 mM for ATP (pH 7.5, 37°C, mutant enzyme E245S) [McAuley 2018a]; 0.0148 mM for ATP (pH 7.5, 37°C, mutant enzyme L231S) [McAuley 2018a]; 0.0162 mM for ATP (pH 7.5, 37°C, wild-type enzyme) [McAuley 2018a]; 0.0198 mM for ATP (pH 7.5, 37°C, mutant enzyme E244S) [McAuley 2018a]; 0.0367 mM for ATP (pH 7.5, 37°C, mutant enzyme E244S) [McAuley 2018a]; 0.0392 mM for ATP (pH 7.5, 37°C, mutant enzyme E245S) [McAuley 2018a]; 0.0432 mM for ATP (pH 7.5, 37°C, wild-type enzyme) [McAuley 2018a]; 0.0446 mM for ATP (pH 7.5, 37°C, mutant enzyme Q242S) [McAuley 2018a]; 0.0594 mM for ATP (pH 7.5, 37°C, mutant enzyme E244S) [McAuley 2018a]; 0.0594 mM for ATP (pH 7.5, 37°C, mutant enzyme E245S) [McAuley 2018a]; 0.162 mM for ATP (pH 7.5, 37°C, wild-type enzyme) [McAuley 2018a]; 0.17 mM for alpha-D-galactose (pH 7.5, 37°C, wild-type enzyme) [McAuley 2018a]; 0.26 mM for alpha-D-galactose (pH 7.5, 37°C, mutant enzyme L231S) [McAuley 2018a]; 0.44 mM for alpha-D-galactose (pH 7.5, 37°C, mutant enzyme Q242S) [McAuley 2018a]; 0.71 mM for D-talose (pH 7.5, 37°C, wild-type enzyme) [McAuley 2018a]; 0.71 mM for D-galactosamine (pH 7.5, 37°C, wild-type enzyme) [McAuley 2018a, McAuley 2018b]; 0.83 mM for D-talose (pH 7.5, 37°C, mutant enzyme E244S) [McAuley 2018a]; 0.92 mM for D-galactosamine (pH 7.5, 37°C, mutant enzyme E244S) [McAuley 2018a]; 0.92 mM for D-talose (pH 7.5, 37°C, mutant enzyme E245S) [McAuley 2018a]; 0.97 mM for 2-deoxy-D-galactose (pH 7.5, 37°C, wild-type enzyme) [McAuley 2018a, McAuley 2018b]; 1 mM for alpha-D-galactose (pH 7.5, 37°C, mutant enzyme E244S) [McAuley 2018a]; 1.1 mM for alpha-D-galactose (pH 7.5, 37°C, mutant enzyme E245S) [McAuley 2018a]; 1.1 mM for 2-deoxy-D-galactose (pH 7.5, 37°C, mutant enzyme L231S) [McAuley 2018a]; 1.8 mM for 2-deoxy-D-galactose (pH 7.5, 37°C, mutant enzyme E244S) [McAuley 2018a]; 1.9 mM for 2-deoxy-D-galactose (pH 7.5, 37°C, mutant enzyme E245S) [McAuley 2018a]; 2.3 mM for D-talose (pH 7.5, 37°C, mutant enzyme Q242S) [McAuley 2018a]; 2.7 mM for 2-deoxy-D-galactose (pH 7.5, 37°C, mutant enzyme Q242S) [McAuley 2018a]
KM in Homo sapiens: 2.9 mM for D-galactosamine (pH 7.5, 37°C, mutant enzyme E245S) [McAuley 2018a]; 0.0027 mM for ATP (pH 7.5, 37°C, mutant enzyme M185L/Y379W, cosubstrate: D-galactosamine) [McAuley 2018b]; 0.0037 mM for ATP (pH 7.5, 37°C, mutant enzyme Y379W, cosubstrate: D-galactosamine) [McAuley 2018b]; 0.004 mM for ATP (pH 7.5, 37°C, mutant enzyme M60V/M185L/M180V/D268E/A334S/R366Q/G373S/Y379W, cosubstrate: 2-deoxy-D-galactose) [McAuley 2018b]; 0.0044 mM for ATP (pH 7.5, 37°C, mutant enzyme M60V/M185L/M180V/D268E/A334S/R366Q/G373S/Y379W, cosubstrate: D-galactosamine) [McAuley 2018b]; 0.0066 mM for ATP (pH 7.5, 37°C, mutant enzyme M60V/M180V/D268E/A334S/R366Q/G373S/Y379W, cosubstrate: D-galactosamine) [McAuley 2018b]; 0.0134 mM for ATP (pH 7.5, 37°C, mutant enzyme M60V/M180V/D268E/A334S/R366Q/G373S/Y379W, cosubstrate: D-talose) [McAuley 2018b]; 0.016 mM for ATP (pH 7.5, 37°C, mutant enzyme Y379W, cosubstrate: 2-deoxy-D-galactose) [McAuley 2018b]; 0.0173 mM for ATP (pH 7.5, 37°C, mutant enzyme M185L, cosubstrate: 2-deoxy-D-galactose) [McAuley 2018b]; 0.0174 mM for ATP (pH 7.5, 37°C, mutant enzyme M60V/M180V/D268E/A334S/R366Q/G373S/Y379W, cosubstrate: 2-deoxy-D-galactose) [McAuley 2018b]; 0.0432 mM for ATP (pH 7.5, 37°C, wild-type enzyme, cosubstrate: 2-deoxy-D-galactose) [McAuley 2018b]; 0.078 mM for alpha-D-galactose (pH 7.5, 37°C, mutant enzyme M60V/M180V/A334S) [McAuley 2018b]; 0.09 mM for alpha-D-galactose (pH 7.5, 37°C, mutant enzyme G373S) [McAuley 2018b]; 0.099 mM for alpha-D-galactose (pH 7.5, 37°C, mutant enzyme M180V) [McAuley 2018b]; 0.15 mM for alpha-D-galactose (pH 7.5, 37°C, mutant enzyme M60V/M180V/A334S/D268E/R336Q/G373S) [McAuley 2018b]; 0.162 mM for ATP (pH 7.5, 37°C, wild-type enzyme, cosubstrate: D-galactosamine) [McAuley 2018b]; 0.17 mM for alpha-D-galactose (pH 7.5, 37°C, wild type enzyme) [McAuley 2018b]; 0.17 mM for ATP (pH 7.5, 37°C, wild-type enzyme, cosubstrate: D-talose) [McAuley 2018b]; 0.19 mM for alpha-D-galactose (pH 7.5, 37°C, mutant enzyme M60V/M180V) [McAuley 2018b]; 0.22 mM for alpha-D-galactose (pH 7.5, 37°C, mutant enzyme M60V) [McAuley 2018b]; 0.22 mM for D-galactosamine (pH 7.5, 37°C, mutant enzyme Y379W) [McAuley 2018b]; 0.23 mM for alpha-D-galactose (pH 7.5, 37°C, mutant enzyme M60V/M180V/A334S/G373S) [McAuley 2018b]; 0.27 mM for D-galactosamine (pH 7.5, 37°C, mutant enzyme M185L/Y379W) [McAuley 2018b]; 0.27 mM for alpha-D-galactose (pH 7.5, 37°C, mutant enzyme M60V/M180V/A334S/D268E/G373S) [McAuley 2018b]; 0.28 mM for alpha-D-galactose (pH 7.5, 37°C, mutant enzyme A334S) [McAuley 2018b]
KM in Homo sapiens: 0.3 mM for 2-deoxy-D-galactose (pH 7.5, 37°C, mutant enzyme M60V/M185L/M180V/D268E/A334S/R366Q/G373S/Y379W) [McAuley 2018b]; 0.31 mM for alpha-D-galactose (pH 7.5, 37°C, mutant enzyme M60V/M180V/D268E/A334S/R366Q/G373S/Y379W) [McAuley 2018b]; 0.37 mM for D-talose (pH 7.5, 37°C, wild-type enzyme) [McAuley 2018b]; 0.48 mM for alpha-D-galactose (pH 7.5, 37°C, mutant enzyme M60V/A334S) [McAuley 2018b]; 0.53 mM for alpha-D-galactose (pH 7.5, 37°C, mutant enzyme R366Q) [McAuley 2018b]; 0.57 mM for ATP (pH 7.5, 37°C, mutant enzyme M60V/M180V/A334S/G373S, cosubstrate: alpha-D-galactose) [McAuley 2018b]; 0.58 mM for alpha-D-galactose (pH 7.5, 37°C, mutant enzyme D268E) [McAuley 2018b]; 0.62 mM for D-galactosamine (pH 7.5, 37°C, mutant enzyme M60V/M185L/M180V/D268E/A334S/R366Q/G373S/Y379W) [McAuley 2018b]; 0.82 mM for ATP (pH 7.5, 37°C, mutant enzyme M60V/M180V/A334S, cosubstrate: alpha-D-galactose) [McAuley 2018b]; 1 mM for ATP (pH 7.5, 37°C, mutant enzyme M60V/M180V, cosubstrate: alpha-D-galactose) [McAuley 2018b]; 1.12 mM for alpha-D-galactose (pH 7.5, 37°C, mutant enzyme M185L/Y379W) [McAuley 2018b]; 1.19 mM for alpha-D-galactose (pH 7.5, 37°C, mutant enzyme M185L) [McAuley 2018b]; 1.32 mM for alpha-D-galactose (pH 7.5, 37°C, mutant enzyme Y379W) [McAuley 2018b]; 2 mM for 2-deoxy-D-galactose (pH 7.5, 37°C, mutant enzyme M60V/M180V/D268E/A334S/R366Q/G373S/Y379W) [McAuley 2018b]; 2.2 mM for D-talose (pH 7.5, 37°C, mutant enzyme M60V/M180V/D268E/A334S/R366Q/G373S/Y379W) [McAuley 2018b]; 2.2 mM for 2-deoxy-D-galactose (pH 7.5, 37°C, mutant enzyme Y379W) [McAuley 2018b]; 2.5 mM for ATP (pH 7.5, 37°C, mutant enzyme M60V/M180V/A334S/D268E/G373S, cosubstrate: alpha-D-galactose) [McAuley 2018b]; 3.278 mM for alpha-D-galactose (pH 7.5, 37°C, mutant enzyme M60V/M185L/M180V/D268E/A334S/R366Q/G373S/Y379W) [McAuley 2018b]; 3.8 mM for ATP (pH 7.5, 37°C, mutant enzyme M60V/M180V/A334S/D268E/R336Q/G373S, cosubstrate: alpha-D-galactose) [McAuley 2018b]; 3.9 mM for ATP (pH 7.5, 37°C, wild type enzyme, cosubstrate: alpha-D-galactose) [McAuley 2018b]; 4.2 mM for ATP (pH 7.5, 37°C, mutant enzyme M60V/A334S, cosubstrate: alpha-D-galactose) [McAuley 2018b]; 4.8 mM for D-galactosamine (pH 7.5, 37°C, mutant enzyme M60V/M180V/D268E/A334S/R366Q/G373S/Y379W) [McAuley 2018b]; 5 mM for ATP (pH 7.5, 37°C, mutant enzyme Y379W, cosubstrate: alpha-D-galactose) [McAuley 2018b]; 5.4 mM for ATP (pH 7.5, 37°C, mutant enzyme M180V, cosubstrate: alpha-D-galactose) [McAuley 2018b]; 7.4 mM for 2-deoxy-D-galactose (pH 7.5, 37°C, mutant enzyme M185L) [McAuley 2018b]
KM in Homo sapiens: 7.7 mM for ATP (pH 7.5, 37°C, mutant enzyme R366Q, cosubstrate: alpha-D-galactose) [McAuley 2018b]; 7.9 mM for ATP (pH 7.5, 37°C, mutant enzyme A334S, cosubstrate: alpha-D-galactose) [McAuley 2018b]; 8.1 mM for ATP (pH 7.5, 37°C, mutant enzyme M60V/M180V/D268E/A334S/R366Q/G373S/Y379W, cosubstrate: alpha-D-galactose) [McAuley 2018b]; 11.4 mM for ATP (pH 7.5, 37°C, mutant enzyme M185L/Y379W, cosubstrate: alpha-D-galactose) [McAuley 2018b]; 12.4 mM for ATP (pH 7.5, 37°C, mutant enzyme M60V/M185L/M180V/D268E/A334S/R366Q/G373S/Y379W, cosubstrate: alpha-D-galactose) [McAuley 2018b]; 13 mM for ATP (pH 7.5, 37°C, mutant enzyme D268E, cosubstrate: alpha-D-galactose) [McAuley 2018b]; 13 mM for ATP (pH 7.5, 37°C, mutant enzyme G373S, cosubstrate: alpha-D-galactose) [McAuley 2018b]; 18 mM for ATP (pH 7.5, 37°C, mutant enzyme M60V, cosubstrate: alpha-D-galactose) [McAuley 2018b]; 34.5 mM for ATP (pH 7.5, 37°C, mutant enzyme M185L, cosubstrate: alpha-D-galactose) [McAuley 2018b]
kcat in Homo sapiens: 0.4 s-1 for ATP (pH 8, 37°C, mutant enzyme G346S) [Timson 2003a]; 0.4 s-1 for D-galactose (pH 8, 37°C, mutant enzyme G346S) [Timson 2003a]; 1.1 s-1 for ATP (pH 8, 37°C, mutant enzyme G347S) [Timson 2003a]; 1.1 s-1 for D-galactose (pH 8, 37°C, mutant enzyme G347S) [Timson 2003a]; 1.8 s-1 for ATP (pH 8, 37°C, mutant enzyme G349S) [Timson 2003a]; 1.8 s-1 for D-galactose (pH 8, 37°C, mutant enzyme G349S) [Timson 2003a]; 2 s-1 for ATP (pH 8, 37°C, mutant enzyme H44Y) [Timson 2003a]; 2 s-1 for D-galactose (pH 8, 37°C, mutant enzyme H44Y) [Timson 2003a]; 3.9 s-1 for ATP (pH 8, 37°C, mutant enzyme R68C) [Timson 2003a]; 3.9 s-1 for D-galactose (pH 8, 37°C, mutant enzyme R68C) [Timson 2003a]; 5.9 s-1 for ATP (pH 8, 37°C, mutant enzyme R198V) [Timson 2003a]; 5.9 s-1 for D-galactose (pH 8, 37°C, mutant enzyme R198V) [Timson 2003a]; 8.7 s-1 for ATP (pH 8, 37°C, wild-type enzyme) [Timson 2003a]; 8.7 s-1 for D-galactose (pH 8, 37°C, wild-type enzyme) [Timson 2003a]; 0.9 s-1 for D-galactose (mutant E43G, pH 8.0, 37°C) [Timson 2003b]; 6.7 s-1 for D-galactose (mutant E43A, pH 8.0, 37°C) [Timson 2003b]; 8.7 s-1 for D-galactose (wild-type, pH 8.0, 37°C) [Timson 2003b]; 0.7 s-1 for ATP (mutant enzyme R105M, pH 7.5, 37°C) [McAuley 2017]; 0.7 s-1 for alpha-D-galactose (mutant enzyme R105M, pH 7.5, 37°C) [McAuley 2017]; 1.6 s-1 for ATP (mutant enzyme E174D, pH 7.5, 37°C) [McAuley 2017]; 1.6 s-1 for alpha-D-galactose (mutant enzyme E174D, pH 7.5, 37°C) [McAuley 2017]; 1.7 s-1 for ATP (wild-type enzyme, pH 7.5, 37°C) [McAuley 2017]; 1.7 s-1 for alpha-D-galactose (wild-type enzyme, pH 7.5, 37°C) [McAuley 2017]; 2.3 s-1 for ATP (mutant enzyme R228M, pH 7.5, 37°C) [McAuley 2017]; 2.3 s-1 for alpha-D-galactose (mutant enzyme R228M, pH 7.5, 37°C) [McAuley 2017]; 3.7 s-1 for ATP (mutant enzyme R228K, pH 7.5, 37°C) [McAuley 2017]; 3.7 s-1 for alpha-D-galactose (mutant enzyme R228K, pH 7.5, 37°C) [McAuley 2017]; 0.4 s-1 for ATP (pH 7.5, 37°C, mutant enzyme L231S) [McAuley 2018a]; 0.4 s-1 for 2-deoxy-D-galactose (pH 7.5, 37°C, mutant enzyme L231S) [McAuley 2018a]; 0.5 s-1 for ATP (pH 7.5, 37°C, mutant enzyme E244S) [McAuley 2018a]; 0.5 s-1 for D-talose (pH 7.5, 37°C, mutant enzyme E244S) [McAuley 2018a]; 1 s-1 for ATP (pH 7.5, 37°C, mutant enzyme L231S) [McAuley 2018a]; 1 s-1 for alpha-D-galactose (pH 7.5, 37°C, mutant enzyme L231S) [McAuley 2018a]; 1.7 s-1 for ATP (pH 7.5, 37°C, wild-type enzyme) [McAuley 2018a]; 1.7 s-1 for alpha-D-galactose (pH 7.5, 37°C, wild-type enzyme) [McAuley 2018a]
kcat in Homo sapiens: 1.7 s-1 for D-talose (pH 7.5, 37°C, wild-type enzyme) [McAuley 2018a]; 2.1 s-1 for ATP (pH 7.5, 37°C, wild-type enzyme) [McAuley 2018a]; 2.1 s-1 for D-galactosamine (pH 7.5, 37°C, wild-type enzyme) [McAuley 2018a]; 3.4 s-1 for ATP (pH 7.5, 37°C, mutant enzyme E245S) [McAuley 2018a]; 3.4 s-1 for D-galactosamine (pH 7.5, 37°C, mutant enzyme E245S) [McAuley 2018a]; 3.4 s-1 for ATP (pH 7.5, 37°C, mutant enzyme Q242S) [McAuley 2018a]; 3.4 s-1 for D-talose (pH 7.5, 37°C, mutant enzyme Q242S) [McAuley 2018a]; 4 s-1 for ATP (pH 7.5, 37°C, mutant enzyme E245S) [McAuley 2018a]; 4 s-1 for alpha-D-galactose (pH 7.5, 37°C, mutant enzyme E245S) [McAuley 2018a]; 5.9 s-1 for ATP (pH 7.5, 37°C, mutant enzyme Q242S) [McAuley 2018a]; 5.9 s-1 for alpha-D-galactose (pH 7.5, 37°C, mutant enzyme Q242S) [McAuley 2018a]; 6.1 s-1 for ATP (pH 7.5, 37°C, mutant enzyme E244S) [McAuley 2018a]; 6.1 s-1 for alpha-D-galactose (pH 7.5, 37°C, mutant enzyme E244S) [McAuley 2018a]; 6.8 s-1 for ATP (pH 7.5, 37°C, wild-type enzyme) [McAuley 2018a]; 6.8 s-1 for 2-deoxy-D-galactose (pH 7.5, 37°C, wild-type enzyme) [McAuley 2018a, McAuley 2018b]; 8 s-1 for ATP (pH 7.5, 37°C, mutant enzyme E244S) [McAuley 2018a]; 8 s-1 for 2-deoxy-D-galactose (pH 7.5, 37°C, mutant enzyme E244S) [McAuley 2018a]; 11 s-1 for ATP (pH 7.5, 37°C, mutant enzyme E245S) [McAuley 2018a]; 11 s-1 for 2-deoxy-D-galactose (pH 7.5, 37°C, mutant enzyme E245S) [McAuley 2018a]; 15 s-1 for ATP (pH 7.5, 37°C, mutant enzyme Q242S) [McAuley 2018a]; 15 s-1 for 2-deoxy-D-galactose (pH 7.5, 37°C, mutant enzyme Q242S) [McAuley 2018a]; 18.1 s-1 for ATP (pH 7.5, 37°C, mutant enzyme E244S) [McAuley 2018a]; 18.1 s-1 for D-galactosamine (pH 7.5, 37°C, mutant enzyme E244S) [McAuley 2018a]; 18.1 s-1 for ATP (pH 7.5, 37°C, mutant enzyme E245S) [McAuley 2018a]; 18.1 s-1 for D-talose (pH 7.5, 37°C, mutant enzyme E245S) [McAuley 2018a]; 0.2 s-1 for D-talose (pH 7.5, 37°C, mutant enzyme M60V/M180V/D268E/A334S/R366Q/G373S/Y379W) [McAuley 2018b]; 0.2 s-1 for ATP (pH 7.5, 37°C, mutant enzyme M60V/M180V/D268E/A334S/R366Q/G373S/Y379W, cosubstrate: D-talose) [McAuley 2018b]; 0.2 s-1 for D-galactosamine (pH 7.5, 37°C, mutant enzyme Y379W) [McAuley 2018b]; 0.2 s-1 for ATP (pH 7.5, 37°C, mutant enzyme Y379W, cosubstrate: D-galactosamine) [McAuley 2018b]; 0.3 s-1 for D-galactosamine (pH 7.5, 37°C, mutant enzyme M60V/M185L/M180V/D268E/A334S/R366Q/G373S/Y379W) [McAuley 2018b]; 0.3 s-1 for ATP (pH 7.5, 37°C, mutant enzyme M60V/M185L/M180V/D268E/A334S/R366Q/G373S/Y379W, cosubstrate: D-galactosamine) [McAuley 2018b]
kcat in Homo sapiens: 0.4 s-1 for 2-deoxy-D-galactose (pH 7.5, 37°C, mutant enzyme M185L) [McAuley 2018b]; 0.7 s-1 for 2-deoxy-D-galactose (pH 7.5, 37°C, mutant enzyme M60V/M185L/M180V/D268E/A334S/R366Q/G373S/Y379W) [McAuley 2018b]; 0.7 s-1 for ATP (pH 7.5, 37°C, mutant enzyme M60V/M185L/M180V/D268E/A334S/R366Q/G373S/Y379W, cosubstrate: 2-deoxy-D-galactose) [McAuley 2018b]; 0.8 s-1 for 2-deoxy-D-galactose (pH 7.5, 37°C, mutant enzyme Y379W) [McAuley 2018b]; 0.8 s-1 for ATP (pH 7.5, 37°C, mutant enzyme Y379W, cosubstrate: 2-deoxy-D-galactose) [McAuley 2018b]; 1 s-1 for alpha-D-galactose (pH 7.5, 37°C, mutant enzyme M180V) [McAuley 2018b]; 1 s-1 for ATP (pH 7.5, 37°C, mutant enzyme M180V, cosubstrate: alpha-D-galactose) [McAuley 2018b]; 1.5 s-1 for alpha-D-galactose (pH 7.5, 37°C, mutant enzyme M60V/M180V) [McAuley 2018b]; 1.5 s-1 for ATP (pH 7.5, 37°C, mutant enzyme M60V/M180V, cosubstrate: alpha-D-galactose) [McAuley 2018b]; 1.6 s-1 for alpha-D-galactose (pH 7.5, 37°C, mutant enzyme M60V/M180V/A334S/D268E/R336Q/G373S) [McAuley 2018b]; 1.6 s-1 for ATP (pH 7.5, 37°C, mutant enzyme M60V/M180V/A334S/D268E/R336Q/G373S, cosubstrate: alpha-D-galactose) [McAuley 2018b]; 1.7 s-1 for D-galactosamine (pH 7.5, 37°C, wild-type enzyme) [McAuley 2018b]; 1.7 s-1 for alpha-D-galactose (pH 7.5, 37°C, mutant enzyme M60V/M180V/A334S) [McAuley 2018b]; 1.7 s-1 for ATP (pH 7.5, 37°C, mutant enzyme M60V/M180V/A334S, cosubstrate: alpha-D-galactose) [McAuley 2018b]; 1.7 s-1 for alpha-D-galactose (pH 7.5, 37°C, mutant enzyme M60V/M180V/A334S/D268E/G373S) [McAuley 2018b]; 1.7 s-1 for ATP (pH 7.5, 37°C, mutant enzyme M60V/M180V/A334S/D268E/G373S, cosubstrate: alpha-D-galactose) [McAuley 2018b]; 1.7 s-1 for alpha-D-galactose (pH 7.5, 37°C, mutant enzyme M60V/M180V/A334S/G373S) [McAuley 2018b]; 1.7 s-1 for ATP (pH 7.5, 37°C, mutant enzyme M60V/M180V/A334S/G373S, cosubstrate: alpha-D-galactose) [McAuley 2018b]; 1.7 s-1 for alpha-D-galactose (pH 7.5, 37°C, wild type enzyme) [McAuley 2018b]; 1.7 s-1 for ATP (pH 7.5, 37°C, wild type enzyme, cosubstrate: alpha-D-galactose) [McAuley 2018b]; 1.7 s-1 for ATP (pH 7.5, 37°C, wild-type enzyme, cosubstrate: D-galactosamine) [McAuley 2018b]; 2 s-1 for D-talose (pH 7.5, 37°C, wild-type enzyme) [McAuley 2018b]; 2 s-1 for ATP (pH 7.5, 37°C, wild-type enzyme, cosubstrate: D-talose) [McAuley 2018b]; 2.1 s-1 for alpha-D-galactose (pH 7.5, 37°C, mutant enzyme R366Q) [McAuley 2018b]; 2.1 s-1 for ATP (pH 7.5, 37°C, mutant enzyme R366Q, cosubstrate: alpha-D-galactose) [McAuley 2018b]
kcat in Homo sapiens: 2.4 s-1 for alpha-D-galactose (pH 7.5, 37°C, mutant enzyme G373S) [McAuley 2018b]; 2.4 s-1 for ATP (pH 7.5, 37°C, mutant enzyme G373S, cosubstrate: alpha-D-galactose) [McAuley 2018b]; 2.5 s-1 for alpha-D-galactose (pH 7.5, 37°C, mutant enzyme M185L/Y379W) [McAuley 2018b]; 2.5 s-1 for ATP (pH 7.5, 37°C, mutant enzyme M185L/Y379W, cosubstrate: alpha-D-galactose) [McAuley 2018b]; 2.6 s-1 for alpha-D-galactose (pH 7.5, 37°C, mutant enzyme M60V/A334S) [McAuley 2018b]; 2.6 s-1 for ATP (pH 7.5, 37°C, mutant enzyme M60V/A334S, cosubstrate: alpha-D-galactose) [McAuley 2018b]; 3.2 s-1 for alpha-D-galactose (pH 7.5, 37°C, mutant enzyme D268E) [McAuley 2018b]; 3.2 s-1 for ATP (pH 7.5, 37°C, mutant enzyme D268E, cosubstrate: alpha-D-galactose) [McAuley 2018b]; 4 s-1 for D-galactosamine (pH 7.5, 37°C, mutant enzyme M60V/M180V/D268E/A334S/R366Q/G373S/Y379W) [McAuley 2018b]; 4 s-1 for ATP (pH 7.5, 37°C, mutant enzyme M60V/M180V/D268E/A334S/R366Q/G373S/Y379W, cosubstrate: D-galactosamine) [McAuley 2018b]; 4.3 s-1 for alpha-D-galactose (pH 7.5, 37°C, mutant enzyme A334S) [McAuley 2018b]; 4.3 s-1 for ATP (pH 7.5, 37°C, mutant enzyme A334S, cosubstrate: alpha-D-galactose) [McAuley 2018b]; 4.8 s-1 for alpha-D-galactose (pH 7.5, 37°C, mutant enzyme M60V) [McAuley 2018b]; 4.8 s-1 for ATP (pH 7.5, 37°C, mutant enzyme M60V, cosubstrate: alpha-D-galactose) [McAuley 2018b]; 5 s-1 for alpha-D-galactose (pH 7.5, 37°C, mutant enzyme M60V/M180V/D268E/A334S/R366Q/G373S/Y379W) [McAuley 2018b]; 5 s-1 for ATP (pH 7.5, 37°C, mutant enzyme M60V/M180V/D268E/A334S/R366Q/G373S/Y379W, cosubstrate: alpha-D-galactose) [McAuley 2018b]; 6.8 s-1 for 2-deoxy-D-galactose (pH 7.5, 37°C, mutant enzyme M60V/M180V/D268E/A334S/R366Q/G373S/Y379W) [McAuley 2018b]; 6.8 s-1 for ATP (pH 7.5, 37°C, mutant enzyme M60V/M180V/D268E/A334S/R366Q/G373S/Y379W, cosubstrate: 2-deoxy-D-galactose) [McAuley 2018b]; 6.8 s-1 for alpha-D-galactose (pH 7.5, 37°C, mutant enzyme Y379W) [McAuley 2018b]; 6.8 s-1 for ATP (pH 7.5, 37°C, mutant enzyme Y379W, cosubstrate: alpha-D-galactose) [McAuley 2018b]; 6.8 s-1 for ATP (pH 7.5, 37°C, wild-type enzyme, cosubstrate: 2-deoxy-D-galactose) [McAuley 2018b]; 8.1 s-1 for alpha-D-galactose (pH 7.5, 37°C, mutant enzyme M185L) [McAuley 2018b]; 8.1 s-1 for ATP (pH 7.5, 37°C, mutant enzyme M185L, cosubstrate: alpha-D-galactose) [McAuley 2018b]; 9.4 s-1 for ATP (pH 7.5, 37°C, mutant enzyme M185L, cosubstrate: 2-deoxy-D-galactose) [McAuley 2018b]; 12.9 s-1 for alpha-D-galactose (pH 7.5, 37°C, mutant enzyme M60V/M185L/M180V/D268E/A334S/R366Q/G373S/Y379W) [McAuley 2018b]
kcat in Homo sapiens: 12.9 s-1 for ATP (pH 7.5, 37°C, mutant enzyme M60V/M185L/M180V/D268E/A334S/R366Q/G373S/Y379W, cosubstrate: alpha-D-galactose) [McAuley 2018b]; 25 s-1 for D-galactosamine (pH 7.5, 37°C, mutant enzyme M185L/Y379W) [McAuley 2018b]; 25 s-1 for ATP (pH 7.5, 37°C, mutant enzyme M185L/Y379W, cosubstrate: D-galactosamine) [McAuley 2018b]
kcat/KM in Homo sapiens: 2.7 mM-1 s-1 for alpha-D-galactose (mutant enzyme R105M, pH 7.5, 37°C) [McAuley 2017]; 3.3 mM-1 s-1 for alpha-D-galactose (mutant enzyme R228M, pH 7.5, 37°C) [McAuley 2017]; 7.6 mM-1 s-1 for alpha-D-galactose (mutant enzyme E174D, pH 7.5, 37°C) [McAuley 2017]; 10.1 mM-1 s-1 for alpha-D-galactose (wild-type enzyme, pH 7.5, 37°C) [McAuley 2017]; 19.6 mM-1 s-1 for alpha-D-galactose (mutant enzyme R228K, pH 7.5, 37°C) [McAuley 2017]; 98 mM-1 s-1 for ATP (mutant enzyme R105M, pH 7.5, 37°C) [McAuley 2017]; 240 mM-1 s-1 for ATP (mutant enzyme R228M, pH 7.5, 37°C) [McAuley 2017]; 250 mM-1 s-1 for ATP (mutant enzyme R228K, pH 7.5, 37°C) [McAuley 2017]; 340 mM-1 s-1 for ATP (mutant enzyme E174D, pH 7.5, 37°C) [McAuley 2017]; 430 mM-1 s-1 for ATP (wild-type enzyme, pH 7.5, 37°C) [McAuley 2017]; 0.4 mM-1 s-1 for D-talose (pH 7.5, 37°C, mutant enzyme E244S) [McAuley 2018a]; 0.4 mM-1 s-1 for D-talose (pH 7.5, 37°C, mutant enzyme E245S) [McAuley 2018a]; 0.5 mM-1 s-1 for 2-deoxy-D-galactose (pH 7.5, 37°C, mutant enzyme L231S) [McAuley 2018a]; 1.2 mM-1 s-1 for D-galactosamine (pH 7.5, 37°C, mutant enzyme E245S) [McAuley 2018a]; 1.5 mM-1 s-1 for D-talose (pH 7.5, 37°C, mutant enzyme Q242S) [McAuley 2018a]; 2.9 mM-1 s-1 for D-talose (pH 7.5, 37°C, wild-type enzyme) [McAuley 2018a]; 2.9 mM-1 s-1 for D-galactosamine (pH 7.5, 37°C, wild-type enzyme) [McAuley 2018a, McAuley 2018b]; 3.9 mM-1 s-1 for alpha-D-galactose (pH 7.5, 37°C, mutant enzyme E245S) [McAuley 2018a]; 3.9 mM-1 s-1 for alpha-D-galactose (pH 7.5, 37°C, mutant enzyme L231S) [McAuley 2018a]; 4.5 mM-1 s-1 for 2-deoxy-D-galactose (pH 7.5, 37°C, mutant enzyme E244S) [McAuley 2018a]; 5.6 mM-1 s-1 for 2-deoxy-D-galactose (pH 7.5, 37°C, mutant enzyme Q242S) [McAuley 2018a]; 5.8 mM-1 s-1 for 2-deoxy-D-galactose (pH 7.5, 37°C, mutant enzyme E245S) [McAuley 2018a]; 6.2 mM-1 s-1 for alpha-D-galactose (pH 7.5, 37°C, mutant enzyme E244S) [McAuley 2018a]; 7.1 mM-1 s-1 for 2-deoxy-D-galactose (pH 7.5, 37°C, wild-type enzyme) [McAuley 2018a, McAuley 2018b]; 10.1 mM-1 s-1 for alpha-D-galactose (pH 7.5, 37°C, wild-type enzyme) [McAuley 2018a]; 13.5 mM-1 s-1 for alpha-D-galactose (pH 7.5, 37°C, mutant enzyme Q242S) [McAuley 2018a]; 19.7 mM-1 s-1 for D-galactosamine (pH 7.5, 37°C, mutant enzyme E244S) [McAuley 2018a]; 20 mM-1 s-1 for ATP (pH 7.5, 37°C, mutant enzyme E245S) [McAuley 2018a]; 30 mM-1 s-1 for ATP (pH 7.5, 37°C, mutant enzyme L231S) [McAuley 2018a]; 73 mM-1 s-1 for ATP (pH 7.5, 37°C, mutant enzyme E244S) [McAuley 2018a]
kcat/KM in Homo sapiens: 110 mM-1 s-1 for ATP (pH 7.5, 37°C, wild-type enzyme) [McAuley 2018a]; 190 mM-1 s-1 for ATP (pH 7.5, 37°C, wild-type enzyme) [McAuley 2018a]; 210 mM-1 s-1 for ATP (pH 7.5, 37°C, mutant enzyme E244S) [McAuley 2018a]; 300 mM-1 s-1 for ATP (pH 7.5, 37°C, mutant enzyme E245S) [McAuley 2018a]; 310 mM-1 s-1 for ATP (pH 7.5, 37°C, mutant enzyme E244S) [McAuley 2018a]; 320 mM-1 s-1 for ATP (pH 7.5, 37°C, mutant enzyme E245S) [McAuley 2018a]; 360 mM-1 s-1 for ATP (pH 7.5, 37°C, mutant enzyme E244S) [McAuley 2018a]; 360 mM-1 s-1 for ATP (pH 7.5, 37°C, mutant enzyme L231S) [McAuley 2018a]; 380 mM-1 s-1 for ATP (pH 7.5, 37°C, mutant enzyme Q242S) [McAuley 2018a]; 420 mM-1 s-1 for ATP (pH 7.5, 37°C, mutant enzyme Q242S) [McAuley 2018a]; 430 mM-1 s-1 for ATP (pH 7.5, 37°C, wild-type enzyme) [McAuley 2018a]; 440 mM-1 s-1 for ATP (pH 7.5, 37°C, mutant enzyme E245S) [McAuley 2018a]; 610 mM-1 s-1 for ATP (pH 7.5, 37°C, mutant enzyme Q242S) [McAuley 2018a]; 0.006 mM-1 s-1 for 2-deoxy-D-galactose (pH 7.5, 37°C, mutant enzyme M185L) [McAuley 2018b]; 0.2 mM-1 s-1 for D-talose (pH 7.5, 37°C, mutant enzyme M60V/M180V/D268E/A334S/R366Q/G373S/Y379W) [McAuley 2018b]; 0.3 mM-1 s-1 for D-galactosamine (pH 7.5, 37°C, mutant enzyme Y379W) [McAuley 2018b]; 0.39 mM-1 s-1 for 2-deoxy-D-galactose (pH 7.5, 37°C, mutant enzyme Y379W) [McAuley 2018b]; 0.4 mM-1 s-1 for D-galactosamine (pH 7.5, 37°C, mutant enzyme M60V/M185L/M180V/D268E/A334S/R366Q/G373S/Y379W) [McAuley 2018b]; 0.9 mM-1 s-1 for D-galactosamine (pH 7.5, 37°C, mutant enzyme M60V/M180V/D268E/A334S/R366Q/G373S/Y379W) [McAuley 2018b]; 2.3 mM-1 s-1 for 2-deoxy-D-galactose (pH 7.5, 37°C, mutant enzyme M60V/M185L/M180V/D268E/A334S/R366Q/G373S/Y379W) [McAuley 2018b]; 2.4 mM-1 s-1 for alpha-D-galactose (pH 7.5, 37°C, mutant enzyme M185L/Y379W) [McAuley 2018b]; 2.6 mM-1 s-1 for D-talose (pH 7.5, 37°C, wild-type enzyme) [McAuley 2018b]; 3.1 mM-1 s-1 for 2-deoxy-D-galactose (pH 7.5, 37°C, mutant enzyme M60V/M180V/D268E/A334S/R366Q/G373S/Y379W) [McAuley 2018b]; 3.9 mM-1 s-1 for alpha-D-galactose (pH 7.5, 37°C, mutant enzyme M60V/M185L/M180V/D268E/A334S/R366Q/G373S/Y379W) [McAuley 2018b]; 4 mM-1 s-1 for alpha-D-galactose (pH 7.5, 37°C, mutant enzyme R366Q) [McAuley 2018b]; 5.2 mM-1 s-1 for alpha-D-galactose (pH 7.5, 37°C, mutant enzyme Y379W) [McAuley 2018b]; 5.4 mM-1 s-1 for alpha-D-galactose (pH 7.5, 37°C, mutant enzyme M60V/A334S) [McAuley 2018b]; 6 mM-1 s-1 for alpha-D-galactose (pH 7.5, 37°C, mutant enzyme D268E) [McAuley 2018b]

References:
[Blume 1975] Blume, K.G.; Beutler, E. Galactokinase from human erythrocytes (1975), Methods Enzymol., 42C, 47-53.
[Blume 1971] Blume, K.G.; Beutler, E. Purification and properties of galactokinase from human red blood cells (1971), J. Biol. Chem., 246, 6507-6510.
[Stambolian 1985] Stambolian, D.; Scarpino-Myers, V.; Harris, H. Purification of human galactokinase and evidence for its existence as a monomer form (1985), Biochim. Biophys. Acta, 831, 306-312.
[Srivastava 1972] Srivastava, S.K.; Blume, K.G.; Van Loon, C.; Beutler, E. Purification and kinetic properties of galactokinase from human placenta (1972), Arch. Biochem. Biophys., 150, 191-198.
[Asada 1999] Asada, M.; Okano, Y.; Imamura, T.; Suyama, I.; Hase, Y.; Isshiki, G. Molecular characterization of galactokinase deficiency in Japanese patients (1999), J. Hum. Genet., 44, 377-382.
[Okano 2001] Okano, Y.; Asada, M.; Fujimoto, A.; Ohtake, A.; Murayama, K.; Hsiao, K.J.; Choeh, K.; Yang, Y.; Cao, Q.; Reichardt, J.K.; Niihira, S.; Imamura, T.; Yamano, T. A genetic factor for age-related cataract: identification and characterization of a novel galactokinase variant, Osaka, in asians (2001), Am. J. Hum. Genet., 68, 1036-1042.
[Timson 2003a] Timson, D.J.; Reece, R.J.; Eur. J. Biochem. 270, 1767-1774 (2003) Functional analysis of disease-causing mutations in human galactokinase
[Timson 2003b] Timson, D.J.; Reece, R.J. Sugar recognition by human galactokinase (2003), BMC Biochem., 4, 16.
[Thoden 2005a] Thoden, J.B.; Timson, D.J.; Reece, R.J.; Holden, H.M. Molecular structure of human galactokinase: implications for type II galactosemia (2005), J. Biol. Chem., 280, 9662-9670.
[Wierenga 2008] Wierenga, K.J.; Lai, K.; Buchwald, P.; Tang, M. High-throughput screening for human galactokinase inhibitors (2008), J. Biomol. Screen., 13, 415-423.
[Park 2007] Park, H.D.; Bang, Y.L.; Park, K.U.; Kim, J.Q.; Jeong, B.H.; Kim, Y.S.; Song, Y.H.; Song, J. Molecular and biochemical characterization of the GALK1 gene in Korean patients with galactokinase deficiency (2007), Mol. Genet. Metab., 91, 234-238.
[Park 2009] Park, H.; Kim, Y.; Park, K.; Kim, J.; Song, Y.; Song, J. A novel c.-22T>C mutation in GALK1 promoter is associated with elevated galactokinase phenotype (2009), BMC Med. Genet., 10, 29.
[Liu 2015] Liu, L.; Tang, M.; Walsh, M.J.; Brimacombe, K.R.; Pragani, R.; Tanega, C.; Rohde, J.M.; Baker, H.L.; Fernandez, E.; Blackman, B.; Bougie, J.M.; Leister, W.H.; Auld, D.S.; Shen, M.; Lai, K.; Boxer, M.B. Structure activity relationships of human galactokinase inhibitors (2015), Bioorg. Med. Chem. Lett., 25, 721-727.
[McAuley 2017] McAuley, M.; Huang, M.; Timson, D.J. Insight into the mechanism of galactokinase Role of a critical glutamate residue and helix/coil transitions (2017), Biochim. Biophys. Acta Proteins Proteom., 1865, 321-328 .
[McAuley 2018a] McAuley, M.; Huang, M.; Timson, D.J. Modulation of the mobility of a key region in human galactokinase Impacts on catalysis and stability (2018), Bioorg. Chem., 81, 649-657 .
[McAuley 2018b] McAuley, M.; Mesa-Torres, N.; McFall, A.; Morris, S.; Huang, M.; Pey, A.L.; Timson, D.J. Improving the activity and stability of human galactokinase for therapeutic and biotechnological applications (2018), ChemBioChem, 19, 1088-1095 .
[P 2018] P, S.; Ebrahimi, E.A.; Ghazala, S.A.; D, T.K.; R, S.; Priya Doss C, G.; Zayed, H. Structural analysis of missense mutations in galactokinase 1 (GALK1) leading to galactosemia type-2 (2018), J. Cell. Biochem., 119, 7585-7598 .
[Hu 2019] Hu, X.; Zhang, Y.Q.; Lee, O.W.; Liu, L.; Tang, M.; Lai, K.; Boxer, M.B.; Hall, M.D.; Shen, M. Discovery of novel inhibitors of human galactokinase by virtual screening (2019), J. Comput. Aided Mol. Des., 33, 405-417 .